protein O-mannosylation I (yeast)

Organisms with evidence: Saccharomyces cerevisiae, Arabidopsis thaliana, Homo sapiens
Source: MetaCyc

Identifier: PWY-7921
Pathway class: Protein Glycosylation
Expected taxonomic range: Fungi

Reaction steps:
1. GDP-α-D-mannose + a dolichyl phosphate => a dolichyl β-D-mannosyl phosphate + GDP (EC 2.4.1.83; 2.4.1.83-RXN)
   enzyme: dolichyl-phosphate mannose synthase [Saccharomyces cerevisiae], encoded by DPM1 (YPR183W); activated by Mg2+; inhibited by amphomycin, N-ethylmaleimide; located in endoplasmic reticulum
   enzyme: dolichol phosphate mannose synthase [Arabidopsis thaliana], encoded by DPMS3 (At1g48140) + DPMS2 (At1g74340) + DPMS1 (At1g20575)
   enzyme: dolichyl-phosphate β-D-mannosyltransferase [Homo sapiens], encoded by DPM2 (My026) + DPM3 (Q9P2X0) + DPM1 (O60762); located in endoplasmic reticulum membrane, endoplasmic reticulum
2. a dolichyl β-D-mannosyl phosphate => a dolichyl β-D-mannosyl phosphate [out] (RXN-16594)
   no enzyme is linked to this step in the database
3. a dolichyl β-D-mannosyl phosphate + a [protein] Ser/Thr => a dolichyl phosphate + a 3-O-(α-D-mannosyl)-(Ser/Thr)-[protein] + H+ (EC 2.4.1.109; 2.4.1.109-RXN)
   enzyme: dolichyl-phosphate-mannose—protein mannosyltransferase [Homo sapiens], encoded by POMT2 (Q9UKY4) + POMT1 (Q9Y6A1); located in endoplasmic reticulum membrane, endoplasmic reticulum
   enzyme: dolichyl-phosphate-mannose—protein mannosyltransferase [Saccharomyces cerevisiae], encoded by PMT2 (YAL023C) + PMT1 (YDL095W); located in endoplasmic reticulum membrane, endoplasmic reticulum
4. GDP-α-D-mannose + a 3-O-(α-D-mannosyl)-(Ser/Thr)-[protein] => an α-D-Man-(1→2)-α-D-Man-3-O-(Ser/Thr)-[protein] + GDP + H+ (EC 2.4.1.-; RXN3O-9783)
   enzyme: α-D-mannosyl-[protein] α-1,2 mannosyltransferase [Saccharomyces cerevisiae], encoded by KRE2 (YDR483W), KTR1 (YOR099W); located in Golgi apparatus, Golgi membrane
   enzyme: α-D-mannosyl-[protein] α-1,2 mannosyltransferase [Saccharomyces cerevisiae], encoded by KTR3 (YBR205W); located in membrane, Golgi apparatus
5. GDP-α-D-mannose + an α-D-Man-(1→2)-α-D-Man-3-O-(Ser/Thr)-[protein] => an α-D-Man-(1→2)-α-D-Man-(1→2)-α-D-Man-3-O-(Ser/Thr)-[protein] + GDP + H+ (EC 2.4.1.-; RXN-19015)
   enzyme: α-D-mannosyl-(1,2)-α-D-mannosyl-[protein] α-1,2 mannosyltransferase [Saccharomyces cerevisiae], encoded by KRE2 (YDR483W); located in Golgi apparatus, Golgi membrane
6. GDP-α-D-mannose + an α-D-Man-(1→2)-α-D-Man-(1→2)-α-D-Man-3-O-(Ser/Thr)-[protein] => an α-D-Man-(1→3)-α-D-Man-(1→2)-α-D-Man-(1→2)-α-D-Man-3-O-(Ser/Thr)-[protein] + GDP + H+ (EC 2.4.1.-; RXN-19016)
   enzyme: α-D-Man-(1→2)-α-D-Man-(1→2)-α-D-Man-[protein] α-1,3-mannosyltransferase [Saccharomyces cerevisiae], encoded by MNN1 (YER001W), MNT3 (YIL014W); located in Golgi apparatus, Golgi membrane
7. GDP-α-D-mannose + an α-D-Man-(1→3)-α-D-Man-(1→2)-α-D-Man-(1→2)-α-D-Man-3-O-(Ser/Thr)-[protein] => an α-D-Man-(1→3)-α-D-Man-(1→3)-α-D-Man-(1→2)-α-D-Man-(1→2)-α-D-Man-3-O-(Ser/Thr)-[protein] + GDP + H+ (EC 2.4.1.-; RXN-19017)
   enzyme: α-D-Man-(1→3)-α-D-Man-(1→2)-α-D-Man-(1→2)-α-D-Man-[protein] α-1,3-mannosyltransferase [Saccharomyces cerevisiae], encoded by MNT2 (YGL257C), MNT3 (YIL014W); located in Golgi apparatus, Golgi membrane
8. GDP-α-D-mannose + an α-D-Man-(1→3)-α-D-Man-(1→3)-α-D-Man-(1→2)-α-D-Man-(1→2)-α-D-Man-3-O-(Ser/Thr)-[protein] => an alpha-D-Man-(1->3)-alpha-D-Man-(1->3)-[alpha-D-Man-6P-]-alpha-D-Man-(1->2)-alpha-D-Man-(1->2)-alpha-D-Man-3-O-(Ser/Thr)-[protein] + GMP + H+ (EC 2.4.1.-; RXN-22694)
   enzyme: O-glycan mannosylphosphate transferase, gene not recorded

Genes (16): DPM1, DPMS3, DPMS2, DPMS1, DPM2, DPM3, POMT2, POMT1, PMT2, PMT1, KRE2, KTR1, KTR3, MNN1, MNT3, MNT2
